zinc mesoporphyrin
organism not stated, Comparative Toxicogenomics Database, MeSH C058069

Zinc mesoporphyrin results in decreased activity of protein:
- HMOX1 (PMID 10933875)
